MNXR100346: Exchange reaction for glycylglycine

Reaction: glycylglycine [side 1] = glycylglycine [side 2]
Mass and charge balanced. Transport between compartments.
Compounds:
- glycylglycine (MNXM727715; chebi:356445), C4H8N2O3, charge 0, SMILES [NH3+]CC(=O)NCC(=O)[O-]

The same reaction in each source database:
- BiGG EX_glygly_e (Exchange reaction for glycylglycine): Glycylglycine C4H8N2O3 [model boundary] = Glycylglycine C4H8N2O3 [extracellular]
- BiGG GLYGLYPEPT1tc (Transport of Glycyl-glycine by the apical PEPT1 amino acid transporters across the brush border cells of the enterocytes of the intestine and renal cells): Glycylglycine C4H8N2O3 [cytosol] = Glycylglycine C4H8N2O3 [extracellular]
- BiGG GLYGLYtex (L Glycinylglycine transport via diffusion extracellular to periplasm): Glycylglycine C4H8N2O3 [periplasm] = Glycylglycine C4H8N2O3 [extracellular]
- VMH GLYGLYPEPT1tc: Glycyl-glycine [extracellular] => Glycyl-glycine [cytosol]
